Organism: Desulfatibacillum aliphaticivorans

Sub-pathway: L-tryptophan from chorismate
Step 2 of 5: Anthranilate phosphoribosyltransferase, gene trpD (Dalk_1437), UniProt B8FA41, EC 2.4.2.18
  N-(5-phospho-beta-D-ribosyl)anthranilate + diphosphate = 5-phospho-alpha-D-ribose 1-diphosphate + anthranilate [RHEA:11768]
  Cofactors: Mg(2+)
  Function: Catalyzes the transfer of the phosphoribosyl group of 5-phosphorylribose-1-pyrophosphate (PRPP) to anthranilate to yield N-(5'-phosphoribosyl)-anthranilate (PRA).
  Evidence for the pathway: by sequence model
Step 3 of 5: N-(5'-phosphoribosyl)anthranilate isomerase, gene trpF (Dalk_1435), UniProt B8FA39, EC 5.3.1.24
  N-(5-phospho-beta-D-ribosyl)anthranilate = 1-(2-carboxyphenylamino)-1-deoxy-D-ribulose 5-phosphate [RHEA:21540]
  Evidence for the pathway: by sequence model
Step 5 of 5: Tryptophan synthase alpha chain, gene trpA (Dalk_1433), UniProt B8FA37, EC 4.2.1.20
  (1S,2R)-1-C-(indol-3-yl)glycerol 3-phosphate + L-serine = D-glyceraldehyde 3-phosphate + L-tryptophan + H2O [RHEA:10532]
  Function: The alpha subunit is responsible for the aldol cleavage of indoleglycerol phosphate to indole and glyceraldehyde 3-phosphate.
  Evidence for the pathway: by sequence model

Pathway: L-tryptophan biosynthesis (amino-acid biosynthesis) in Desulfatibacillum aliphaticivorans.
